GP6 (Homo sapiens): relations recorded in Comparative Toxicogenomics Database

GP6 is affected by Aflatoxin B2 alpha [PMID 30157460]; Nor-9-carboxy-delta9-THC [PMID 30521419]; T-2 toxin [PMID 34581912]; Vitamin E [PMID 19244175]; aflatoxin B1 [PMID 30157460]; aristolochic acid A [PMID 33212167]; benzo[a]pyrene [PMID 30157460]; cadmium atom [PMID 24376830].